iUTI89_1310: siderophore biosynthesis
Organism: Escherichia coli UTI89
1 reaction and 1 gene.

reaction | equation | compartment | EC | gene rule | PMID
Salicylate synthase | Isochorismate => Pyruvate + Salicylate | cytosol | 4.2.99.21 | ybtS [UTI89_C2178] | -